Data on one enzyme class from the literature (BRENDA) (part 4 of 4)
Reaction: phosphoenolpyruvate + D-arabinose 5-phosphate + H2O = 2-dehydro-3-deoxy-D-octonate 8-phosphate + phosphate

Wen, L.; Zheng, Y.; Li, T.; Wang, P.G. Enzymatic synthesis of 3-deoxy-D-manno-octulosonic acid (KDO) and its application for LPS assembly (2016), Bioorg. Med. Chem. Lett., 26, 2825-2828.
Organisms: Escherichia coli
Natural substrates and products: phosphoenolpyruvate + D-arabinose 5-phosphate + H2O -> 3-deoxy-D-manno-octulosonate 8-phosphate + phosphate
Substrates and products: development of a one-pot enzyme essay for 3-deoxy-D-manno-octulosonate 8-phosphate synthesis, the reaction process involves the isomerization of D-ribulose 5-phosphate to D-arabinose 5-phosphate catalyzed by D-arabinose 5-phosphate isomerase (KdsD), the aldol condensation of D-arabinose 5-phosphate and phosphoenolpyruvate (PEP) catalyzed by KDO 8-phosphate synthetase (KdsA), and the hydrolysis of KDO-8-phosphate catalyzed by KDO 8-phosphate phosphatase (KdsC), the poduct is transferred to lipid A by KDO transferase from Escherichia coli (WaaA), method, overview
Function: physiological function (the enzyme synthesizes 3-deoxy-D-manno-octulosonic acid, that is an important component of the nonrepeating core oligosaccharide part of bacterial lipopolysaccharides and in capsular polysaccharides of many bacteria)

Smyth, K.M.; Marchant, A. Conservation of the 2-keto-3-deoxymanno-octulosonic acid (Kdo) biosynthesis pathway between plants and bacteria (2013), Carbohydr. Res., 380, 70-75.
Organisms: Arabidopsis thaliana, Escherichia coli
Reaction and mechanism: phosphoenolpyruvate + D-arabinose 5-phosphate + H2O = 3-deoxy-D-manno-octulosonate 8-phosphate + phosphate (the catalytic mechanism is thought to occur by correct substrate proximity and orientation through a series of sequential conformational changes in which phosphoenolpyruvate binding precedes that of D-arabinose 5-phosphate and the release of inorganic phosphate (Pi) precedes dissociation of the 3-deoxy-D-manno-octulosonate 8-phosphate product) [Escherichia coli]
Natural substrates and products: phosphoenolpyruvate + D-arabinose 5-phosphate + H2O -> 3-deoxy-D-manno-octulosonate 8-phosphate + phosphate [Escherichia coli, Arabidopsis thaliana]
Inhibitors (-): 6H-6-Imino-(2,3,4,5-tetrahydropyrimido)[1,2-c]-[1,3]benzothiazine (PD404,182,displays strong inhibition in vitro, but is ineffective in vivo against Gram-negative bacteria due to an inability to cross the bacterial plasma membran) [Escherichia coli]
Ki: 0.000026 mM for 6H-6-Imino-(2,3,4,5-tetrahydropyrimido)[1,2-c]-[1,3]benzothiazine (pH and temperature not specified in the publication) [Escherichia coli]
kcat: 5.9 s-1 for phosphoenolpyruvate (pH and temperature not specified in the publication, recombinant enzyme) [Arabidopsis thaliana]; 5.9 s-1 for D-arabinose 5-phosphate (pH and temperature not specified in the publication, recombinant enzyme) [Arabidopsis thaliana]; 6.8 s-1 for phosphoenolpyruvate (pH and temperature not specified in the publication) [Escherichia coli]; 6.8 s-1 for D-arabinose 5-phosphate (pH and temperature not specified in the publication) [Escherichia coli]
Function: malfunction (Arabidopsis thaliana kdsA male gametophyte with lethal phenotype) [Arabidopsis thaliana]; malfunction (while single T-DNA mutants of either gene display no visible phenotypes, generation of a double knockout mutant has not been possible due to a failure of haploid pollen tube elongation) [Arabidopsis thaliana]
Variants: gene kdsA1 single knockout and kdsA1/kdsA2 double knockout mutant constructions [Arabidopsis thaliana]; gene kdsA2 single knockout and kdsA1/kdsA2 double knockout mutant constructions [Arabidopsis thaliana]
Subunits: dimer (in solution) [Arabidopsis thaliana]; tetramer (tetrameric quaternary structure with an active site in each monomer, by NMR study and crystal structure analysis) [Escherichia coli]
Cloning: gene kdsA1, in Arabidopsis a functionally redundant gene pair encodes Kdo-8-P synthases, AtKdsA1 (At1g9500) and AtKdsA2 (At1g16340), recombinant expression in Escherichia coli [Arabidopsis thaliana]; gene kdsA2, in Arabidopsis a functionally redundant gene pair encodes Kdo-8-P synthases, AtKdsA1 (At1g9500) and AtKdsA2 (At1g16340), recombinant expression in Escherichia coli [Arabidopsis thaliana]

Cho, S.; Im, H.; Lee, K.Y.; Chen, J.; Kang, H.J.; Yoon, H.J.; Min, K.H.; Lee, K.R.; Park, H.J.; Lee, B.J. Identification of novel scaffolds for potential anti-Helicobacter pylori agents based on the crystal structure of H. pylori 3-deoxy-D-manno-octulosonate 8-phosphate synthase (HpKDO8PS) (2016), Eur. J. Med. Chem., 108, 188-202.
Organisms: Helicobacter pylori
Natural substrates and products: phosphoenolpyruvate + D-arabinose 5-phosphate + H2O -> 3-deoxy-D-manno-octulosonate 8-phosphate + phosphate
Metals and ions: Cd2+ (activates, stabilizes, active site bound by Cys18, His204, Glu241, and Asp252); the enzyme is specifically coordinated with Cd2+ or Zn2+ ions, and isothermal titration calorimetry and differential scanning fluorimetry reveal that Cd2+ thermally stabilizes the protein structure more efficiently than Zn2; Zn2+ (activates, stabilizes, active site bound)
Inhibitors (-): 2-(3,4-dihydroxyphenyl)-5,7-dihydroxy-3-[[(1R,2R,3S,4S,5R)-2,3,4-trihydroxy-5-(hydroxymethyl)cyclohexyl]oxy]-4H-chromen-4-one (i.e. hyperin, structure analysis, and enzyme interaction study, binding structure, overview); 21 inhibitor compounds synthesis and screening based on the API inhibitor structure, docking study and molecular modelling, overview; N-[3-(furan-2-yl)phenyl]-1-(3-phenylpropyl)piperidine-4-carboxamide (i.e. MC181, structure analysis, and enzyme interaction study, binding structure, overview)
Function: in the substrate-bound structure, water molecules play a key role in fixing residues in the proper configuration to achieve a compact structure. The active site is formed by residues the active site Lys52, Asn54, Arg55, Gln133, Asp252, and Asn255
Variants: H204A (site-directed mutagenesis, crystal structure analysis)
Subunits: homodimer (2 * 30300, SDS-PAGE, two monomers in each asymmetric unit. The monomers adopt the (beta/alpha)8 barrel topology); in the substrate-bound structure, water molecules play a key role in fixing residues in the proper configuration to achieve a compact structure
Molecular weight: 30300 Da
Thermal stability: Cd2+ thermally stabilizes the protein structure more efficiently than Zn2+
Crystal structure: purified recombinant His-tagged wild-type and mutant H204A enzymes in apoform, or wild-type enzyme complexed with Zn2+ or Cd2+, hanging drop vapor diffusion method, mixing of 0.001 ml of protein solution, containing inhibitor in a 1:2 ratio, with 0.001 ml of reservoir solution, containing 18% PEG 3350, 0.1 M HEPES, pH 7.5, and 0.25 M magnesium chloride hexahydrate, equilibration against reservoir solution, 20°C, 14 days, X-ray diffraction structure determination and analysis at 2.0 A resolution, molecular replacement and modelling
Cloning: gene kdsA, recombinant expression of His-tagged enzyme in Escherichia coli strain pTf16/BL21
Purification: recombinant His-tagged enzyme in Escherichia coli strain pTf16/BL21 by nickel affinity chromatography, dialysis, and ultrafiltration

Zhang, F.; Xu, Y.; Zhang, Z. Heterologous expression, purification, crystallization and preliminary X-ray diffraction analysis of KDO8P synthase from Arabidopsis thaliana (2014), Protein Expr. Purif., 101, 133-137.
Organisms: Arabidopsis thaliana
Natural substrates and products: phosphoenolpyruvate + D-arabinose 5-phosphate + H2O -> 3-deoxy-D-manno-octulosonate 8-phosphate + phosphate
Subunits: dimer (2 * 33545, sequence calculation, 2 * 33500, recombinant His-tagged enzyme, SDS-PAGE)
Molecular weight: 33500 Da
pH optimum: 7.5 (assay at)
Temperature optimum: 37 °C (assay at)
Crystal structure: purified recombinant enzyme, hanging-drop vapor diffusion method, mixing of 300 nl of 10 mg/ml protein in 30 mM Tris-HCl, pH 8.0, 200 mM NaCl with 300 nl reservoir solution containing 28% v/v PEG 400, 0.1 M HEPES, pH 7.5, and 0.2 M CaCl2, X-ray diffraction structure determinatin and analysis
Cloning: gene kdsA1, recombinant expression of His-tagged enzyme in Escherichia coli strain BL21 (DE3); gene kdsA2, recombinant expression of His-tagged enzyme in Escherichia coli strain BL21 (DE3)
Purification: recombinant His-tagged enzyme from Escherichia coli strain BL21 (DE3) by nickel affinity chromatography and ultrafiltration

Gama, S.R.; Balachandran, N.; Berti, P.J. Campylobacter jejuni KDO8P Synthase, its inhibition by KDO8P oxime, and control of the residence time of slow-binding inhibition (2018), Biochemistry, 57, 5327-5338 .
Organisms: Campylobacter jejuni
Substrates and products: the kinetic mechanism is sequential ordered ter ter, with Mn2+ binding first; phosphoenolpyruvate + D-arabinose 5-phosphate + H2O -> 3-deoxy-D-manno-octulosonate 8-phosphate + phosphate
Metals and ions: Co2+ (full reactivation of EDTA-treated enzyme); Mn2+ (full reactivation of EDTA-treated enzyme, Km value 0.130 mM); reactivation of EDTA-treated enzyme, in decreasing order: Mn2+ = Co2+ = Ni2+ = Fe2+ > Ca2+ = Mg2+ = Cd2+ > Zn2+ > Cu2+; Ni2+ (full reactivation of EDTA-treated enzyme)
Inhibitors (-): 3-deoxy-D-manno-octulosonate 8-phosphate oxime (uncompetitive-like inhibition with respect to Mn2+ and competitive with respect to substrates, both fast-binding inhibition (Ki value 10 microM) and slow-binding inhibition (Ki* value 0.57 microM)); EDTA (reversible inactivation)
KM: 0.021 mM for D-arabinose 5-phosphate (37°C, pH 7.5); 0.65 mM for phosphoenolpyruvate (37°C, pH 7.5)
Subunits: tetramer (4 * 29300, calulated from sequence)
Molecular weight: 123000 Da (gel filtration)
Cloning: expression in Escherichia coli

Araujo, J.O.; Dos Santos, A.M.; Lameira, J.; Alves, C.N.; Lima, A.H. Computational Investigation of bisphosphate inhibitors of 3-deoxy-D-manno-octulosonate 8-phosphate synthase (2019), Molecules, 24, 2370 .
Organisms: Neisseria meningitidis serogroup B, Neisseria meningitidis serogroup B MC58
Inhibitors (-): 1-[carboxy[(phosphonooxy)methyl]amino]-1-deoxy-6-O-phosphono-D-mannitol (i.e. BPH1, the phosphate group of BPH1 interacts with Lys133 and Arg163, while the carboxylate group of BPH1 interacts with Lys50, Lys55, and His197. Inhibitor shows the highest affinity among the inhibitors tested) [Neisseria meningitidis serogroup B]; 2,8-bis(phosphonooxy)octanoic acid (i.e. BPH2, the phosphate group of BPH2 interacts with Lys133 and Arg163, while the carboxylate group of BPH2 interacts with Lys55, and His197) [Neisseria meningitidis serogroup B]; 3-deoxy-2,8-di-O-phosphono-D-manno-octonic acid (i.e. BPH2, the phosphate group of BPH3 interacts with Lys133 and Arg163, while the carboxylate group of BPH3 interacts with Lys55, and His197) [Neisseria meningitidis serogroup B]
Crystal structure: homology modeling based on the crystal structure of the KDO8P synthase from Escherichia coli, PDB entry 1X6U [Neisseria meningitidis serogroup B]

Zhu, F.; Zhang, F.; Zhang, Z.; Wu, L. Expression, purification and characterization of 3-deoxy-D-manno-octulosonate 8-phosphate synthase from Phyllostachys edulis (2017), Sheng Wu Gong Cheng Xue Bao, 33, 1989-1998 .
Organisms: Phyllostachys edulis
Activators (+): EDTA (activating at low conentrations)
Inhibitors (-): Fe3+
Source tissue: seedling
pH optimum: 8
pH range: 4-9
Temperature optimum: 55 °C
Thermal stability: 25-65 °C
Cloning: expression in Escherichia coli

Enzyme: EC 2.5.1.55: 3-deoxy-8-phosphooctulonate synthase.
Wen 2016, Names used: KDO 8-phosphate synthetase; KdsA
Smyth 2013, Protein: KDSA2 (Q6NQL4), KDSA1 (Q9AV97) (KDSA2 (Q6NQL4): gene kdsA2; gene kdsA2; KDSA1 (Q9AV97): gene kdsA1; gene kdsA1) [Arabidopsis thaliana]; gene kdsA [Escherichia coli]
Smyth 2013, Names used: KDO-8-P synthase [Escherichia coli, Arabidopsis thaliana]; Kdo-8-phosphate synthase [Escherichia coli, Arabidopsis thaliana]; KDOPS [Escherichia coli, Arabidopsis thaliana]; KdsA [Arabidopsis thaliana, Escherichia coli]; KdsA1 [Arabidopsis thaliana]; KdsA2 [Arabidopsis thaliana]
Cho 2016, Protein: kdsA (P56060) (gene HP_0003 or kdsA)
Cho 2016, Names used: 3-deoxy-D-manno-octulosonate-8-phosphate synthase; HpKDO8PS; KDO8PS
Zhang 2014, Protein: KDSA2 (Q6NQL4), KDSA1 (Q9AV97) (KDSA2 (Q6NQL4): gene kdsA2; gene kdsA2; KDSA1 (Q9AV97): gene kdsA1; gene kdsA1)
Zhang 2014, Names used: 3-deoxy-D-manno-octulosonate 8-phosphate synthase; 3-eoxy-D-manno-octulosonate 8-phosphate synthase; KDO8PS; KdsA1; KdsA2
Gama 2018, Names used: Kdo8P synthase
Araujo 2019, Protein: kdsA (Q9JZ55) [Neisseria meningitidis serogroup B, Neisseria meningitidis serogroup B MC58]
Araujo 2019, Names used: KdsA [Neisseria meningitidis serogroup B]